Curated chemical-gene interactions, Comparative Toxicogenomics Database
Organism: Homo sapiens

The compound results in decreased activity of protein:
- CYP2C19, CYP2C9, CYP2D6, CYP3A4 (PMID 11124226)

The compound results in decreased expression of mRNA:
- BCL2 (PMID 9226155)

The compound results in decreased expression of protein:
- BCL2 (PMID 9226155)

The compound results in increased activity of protein:
- CASP3 (PMID 15314284)

The compound results in increased cleavage of protein:
- PARP1 (PMID 15314284)

Interactions in context:
- the compound inhibits the reaction [RELA protein binds to NFKB1 protein] (PMID 15314284)
- the compound results in decreased expression of and results in increased cleavage of RIPK1 protein (PMID 15314284)

Effects on cell and tissue processes:
- the compound results in increased apoptotic process, in Blood, Plasma Cells (PMID 10070961)
- the compound results in increased apoptotic process, in Bone Marrow, Plasma Cells (PMID 10070961)
- the compound results in increased apoptotic process, in B-Lymphocytes, Cell Line, Tumor (PMID 9226155, 9716575)
- the compound results in increased apoptotic process, in Bone Marrow, Myeloid Cells, Cell Line, Tumor (PMID 9716575)
- the compound results in increased apoptotic process, in B-Lymphocytes, Cell Line, Transformed (PMID 9226155)
- the compound results in decreased cell population proliferation, in Bone Marrow, Plasma Cells (PMID 10070961)
- the compound results in decreased cell population proliferation, in Blood, Plasma Cells (PMID 10070961)
- the compound results in decreased cell population proliferation, in B-Lymphocytes, Cell Line, Tumor (PMID 9226155, 9716575)
- the compound results in decreased cell population proliferation, in Bone Marrow, Myeloid Cells, Cell Line, Tumor (PMID 9716575)
- the compound results in decreased cell population proliferation, in B-Lymphocytes, Cell Line, Transformed (PMID 9226155)

Compound: Melarsoprol (MeSH D008549)
